# AGTR1-HTR2B complex

Organism: Homo sapiens
Source: CORUM
Cell line: HEK293 cells
Purification: coimmunoprecipitation
Reference: PMID 19023134

Subunits (2):
- HTR2B (5-hydroxytryptamine receptor 2B): 5-hydroxytryptamine receptor 2B
- AGTR1 (angiotensin II receptor type 1): Type-1 angiotensin II receptor

Synonyms: AT1R-5-HT2BR complex
Functions: G protein-coupled receptor signaling pathway; serotonin receptor signaling pathway; angiotensin-activated signaling pathway
Disease: Interactions between AT1 and 5-HT2B receptors coexpressed by noncardiomyocytes are limiting key events in adrenergic agonist-induced, angiotensin-dependent cardiac hypertrophy. Accordingly, antagonists of 5-HT2B receptors might represent novel therapeutics for sympathetic overstimulation-dependent heart failure (PMID: 19023134).
